SLC23A3 (Homo sapiens): relations recorded in Comparative Toxicogenomics Database
Gene-to-gene relations here were derived automatically, often by joining two papers through a shared chemical. They need not mean that one gene acts on the other.

SLC23A3 is affected by 2,2',5,5'-tetrachlorobiphenyl [PMID 36804509]; 2,3,7,8-tetrachlorodibenzodioxine [PMID 22298810, 22574217]; CGP 52608 [PMID 28238834]; aristolochic acid A [PMID 33212167]; benzo[a]pyrene [PMID 27901495]; cadmium atom [PMID 35301059]; cisplatin [PMID 27392435]; hydralazine [PMID 17183730]; hydroquinone O-beta-D-glucopyranoside [PMID 17103032]; methylmercury chloride [PMID 28001369]; propanal [PMID 26079696]; rifampicin [PMID 27199754]; sodium arsenite [PMID 29301061, 37682722]; tris(2-butoxyethyl) phosphate [PMID 29024780]; urethane [PMID 28818685]; valproic acid [PMID 17183730].
SLC23A3 is in a complex with RORA.